Curated chemical-gene interactions, Comparative Toxicogenomics Database
Organism: Neogale vison

The compound results in increased expression of protein:
- PYY (PMID 37286030)

Effects on cell and tissue processes:
- the compound affects serotonin metabolic process, in Plasma (PMID 37286030)
- [the compound affects serotonin metabolic process] which results in increased abundance of Serotonin, in Plasma (PMID 37286030)

Compound: deoxynivalenol (MeSH C007262)
